# Cdk16 (cyclin dependent kinase 16)

Organism: Mus musculus
Source: PhosphoSitePlus regulatory sites

Modified sites with a known effect (7):
- S78 phosphorylation: HEDMKMGsDGESDQA | function: molecular association, regulation | protein binding: CCNYL1 (disrupted) | PMID 26305884
- S95 phosphorylation: TSSDEVQsPVRVRMR | process: cell differentiation, induced | note: dendritic development | PMID 21335063
- S110 phosphorylation: NHPPRKIsTEDINKR | function: molecular association, regulation | protein binding: CCNYL1 (induced) | PMID 26305884
- S119 phosphorylation: EDINKRLsLPADIRL | function: molecular association, regulation | protein binding: CCNYL1 (induced) | PMID 26305884
- S146 phosphorylation: PIFDKPLsRRLRRVS | function: molecular association, regulation; enzymatic activity, altered | protein binding: CCNYL1 (induced) | PMID 26305884
- S153 phosphorylation: SRRLRRVsLSEIGFG | function: molecular association, regulation; intracellular localization | protein binding: CBCP1 (disrupted); CCNYL1 (disrupted) | PMID 22184064; 26305884
- T175 phosphorylation: LDKLGEGtYATVYKG | domain Pkinase | function: molecular association, regulation | protein binding: CCNYL1 (induced) | PMID 26305884

Protein type: Cell cycle regulation; EC 2.7.11.22; KINASE; Kinase, protein; Motility/polarity/chemotaxis; Protein kinase, CMGC; Protein kinase, Ser/Thr (non-receptor)
UniProt: Q04735
